ARP5 activates Ino80 complex ATPase activity
Organism: Saccharomyces cerevisiae S288C
Type: Gene Ontology causal activity model
Gene products: ARP5

Activities:
1. enzyme regulator activity, enabled by ARP5 [direct assay: PMID 26306040]
   input: Ino80 complex [PMID 26306040]
   occurs in: nucleus [PMID 10923024, PMID 11011149]
   part of: chromatin remodeling [PMID 12887900, PMID 15525518]

2. nucleosome binding, enabled by ARP5 [direct assay: PMID 39676660]
   part of: chromatin remodeling [PMID 39676660]